C14orf1
Organism: Homo sapiens

Ligands in cell-cell communication lists:
- CCL18 (C-C motif chemokine 18): listed by LRdb, Ramilowski 2015, iTALK; literature supported; cytokine; PMID 16169070